RHEA:11056: 4-aminobenzoate 1-monooxygenase

Enzyme classification: EC 1.14.13.27, 4-aminobenzoate 1-monooxygenase
Equation: 4-aminobenzoate + NADPH + O2 + 2 H(+) = 4-aminophenol + CO2 + NADP(+) + H2O
Left side:
- 4-aminobenzoate: CHEBI:17836; formula C7H6NO2, charge -1; SMILES Nc1ccc(C(=O)[O-])cc1
- NADPH [NADPH(4−)]: CHEBI:57783; formula C21H26N7O17P3, charge -4; SMILES NC(=O)C1=CN([C@@H]2O[C@H](COP(=O)([O-])OP(=O)([O-])OC[C@H]3O[C@@H](n4cnc5c(N)ncnc54)[C@H](OP(=O)([O-])[O-])[C@@H]3O)[C@@H](O)[C@H]2O)C=CC1
- O2 [dioxygen]: CHEBI:15379; formula O2, charge 0; SMILES O=O
- 2 x H(+) [hydron]: CHEBI:15378; formula H, charge 1; SMILES [H+]
Right side:
- 4-aminophenol: CHEBI:17602; formula C6H7NO, charge 0; SMILES Nc1ccc(O)cc1
- CO2 [carbon dioxide]: CHEBI:16526; formula CO2, charge 0; SMILES O=C=O
- NADP(+) [NADP(3−)]: CHEBI:58349; formula C21H25N7O17P3, charge -3; SMILES NC(=O)c1ccc[n+]([C@@H]2O[C@H](COP(=O)([O-])OP(=O)([O-])OC[C@H]3O[C@@H](n4cnc5c(N)ncnc54)[C@H](OP(=O)([O-])[O-])[C@@H]3O)[C@@H](O)[C@H]2O)c1
- H2O [water]: CHEBI:15377; formula H2O, charge 0; SMILES O
Reaction SMILES (left to right): NC1=CC=C(C(=O)[O-])C=C1.NC(=O)C1=CN([C@@H]2O[C@H](COP(=O)([O-])OP(=O)([O-])OC[C@H]3O[C@@H](N4C=NC5=C4N=CN=C5N)[C@H](OP(=O)([O-])[O-])[C@@H]3O)[C@@H](O)[C@H]2O)C=CC1.O=O.[H+].[H+]>>NC1=CC=C(O)C=C1.O=C=O.NC(=O)C1=CC=C[N+]([C@@H]2O[C@H](COP(=O)([O-])OP(=O)([O-])OC[C@H]3O[C@@H](N4C=NC5=C4N=CN=C5N)[C@H](OP(=O)([O-])[O-])[C@@H]3O)[C@@H](O)[C@H]2O)=C1.[H]O[H]
Status: approved, chemically balanced.
Cross-references: MetaCyc 4-AMINOBENZOATE-1-MONOOXYGENASE-RXN; KEGG R02562

Literature: PMID:3489713
